A KEGG ortholog group

Reactions catalysed
5 ATP + 3 L-4-Hydroxyphenylglycine + L-Arginine + L-Serine + H2O <=> 5 AMP + 5 Diphosphate + Nocardicin G + L-4-Hydroxyphenylglycyl-L-arginine (R10880)

Pathways
Monobactam biosynthesis (map00261)
Metabolic pathways (map01100)
Biosynthesis of secondary metabolites (map01110)

Modules
Nocardicin A biosynthesis, L-pHPG + arginine + serine => nocardicin A (M00736)

Functional classification
KEGG Orthology (KO) > Brite Hierarchies > Protein families: metabolism > Polyketide biosynthesis proteins
Polyketide biosynthesis proteins > Nonribosomal peptide synthetase (NRPS) > Linear NRPS > Nocardicin synthetase

The ortholog described above: nocardicin nonribosomal peptide synthetase NocB
KEGG ortholog K19103
Symbol: nocB

References
Gunsior M et al. The biosynthetic gene cluster for a monocyclic beta-lactam antibiotic, nocardicin A. Chem Biol 11:927-38 (2004) doi:10.1016/j.chembiol.2004.04.012
